# PAX8 (paired box 8)

Organism: Homo sapiens
Source: CollecTRI2
Regulator class: DNA-binding transcription factor
Content: signed links from curated resources and from text mining of abstracts (ExTRI2); counts in brackets are statements of an increase or a decrease

Activated targets (45):
- A1CF (APOBEC1 complementation factor): ExTRI2; PMID 12538634
- ANGPT1 (angiopoietin 1): ExTRI2; PMID 27454431
- ANGPTL4 (angiopoietin like 4): ExTRI2; PMID 15972966
- APOB (apolipoprotein B): ExTRI2; PMID 12538634
- AQP7 (aquaporin 7): ExTRI2; PMID 15972966
- BCL2 (BCL2 apoptosis regulator): ExTRI2, GEREDB, DoRothEA_A (5 up, 0 down); PMID 9413150, 24602166
- BDKRB2 (bradykinin receptor B2): ExTRI2; PMID 35456949
- CCND1 (cyclin D1): ExTRI2; PMID 35676472
- CDH16 (cadherin 16): ExTRI2 (2 up, 0 down); PMID 22135066, 27780871
- CDH2 (cadherin 2): ExTRI2; PMID 27129161
- DICER1 (dicer 1, ribonuclease III): ExTRI2; PMID 33176626
- DIO2 (iodothyronine deiodinase 2): ExTRI2 (2 up, 1 down); PMID 11145743, 32941925, 19477936
- E2F1 (E2F transcription factor 1): TRRUST, NTNU Curated, DoRothEA_A (3 up, 0 down); PMID 21602887
- EN2 (engrailed homeobox 2): ExTRI2; PMID 11815869, 8625814
- ERBB4 (erb-b2 receptor tyrosine kinase 4): ExTRI2; PMID 22076439
- FN1 (fibronectin 1): ExTRI2 (3 up, 0 down); PMID 27129161, 36586182
- FOXE1 (forkhead box E1): ExTRI2, GEREDB (2 up, 1 down); PMID 16613988, 30652527, 15581879, 32941925
- GH1 (growth hormone 1): ExTRI2; PMID 15802493
- HHEX (hematopoietically expressed homeobox): ExTRI2 (4 up, 0 down); PMID 15062550
- HNRNPF (heterogeneous nuclear ribonucleoprotein F): ExTRI2; PMID 31673025
- ITGB3 (integrin subunit beta 3): ExTRI2 (2 up, 0 down); PMID 31832016
- JAG1 (jagged canonical Notch ligand 1): ExTRI2; PMID 22998557
- LHX1 (LIM homeobox 1): ExTRI2; PMID 17314325
- MIR122 (microRNA 122): ExTRI2 (2 up, 2 down); PMID 22453009, 21779480, 23598436
- MIR375 (microRNA 375): ExTRI2; PMID 23598436
- NCAM1 (neural cell adhesion molecule 1): ExTRI2, TRRUST, TFactS, DoRothEA_A (8 up, 0 down); PMID 8071351
- NKX2-1 (NK2 homeobox 1): ExTRI2, TFactS, GEREDB (2 up, 2 down); PMID 16613988, 19336474, 32941925
- NR3C1 (nuclear receptor subfamily 3 group C member 1): ExTRI2; PMID 38037533
- RET (ret proto-oncogene): ExTRI2; PMID 17047028
- SCNN1B (sodium channel epithelial 1 subunit beta): ExTRI2; PMID 21354128
- SLC14A2 (solute carrier family 14 member 2): ExTRI2; PMID 32381599
- SLC26A4 (solute carrier family 26 member 4): ExTRI2; PMID 16029487
- SLC34A2 (solute carrier family 34 member 2): ExTRI2; PMID 35437317
- SLC3A1 (solute carrier family 3 member 1): ExTRI2, TRRUST, SIGNOR (4 up, 0 down); PMID 15673291
- SLC5A5 (solute carrier family 5 member 5): ExTRI2, TRRUST, TFactS, SIGNOR, NTNU Curated, DoRothEA_A (43 up, 4 down); PMID 14630715, 17614769, 14623893, 11573135, 34726504, 20667985, 16007137, 37260320 and 26 more
- STK39 (serine/threonine kinase 39): ExTRI2; PMID 31474871
- TERC (telomerase RNA component): ExTRI2 (3 up, 0 down); PMID 18632625
- TG (thyroglobulin): ExTRI2, TRRUST, TFactS, SIGNOR, GEREDB, NTNU Curated, DoRothEA_A (39 up, 5 down); PMID 17614769, 11786384, 1508216, 11463576, 16179407, 10499522, 11145590, 9845675 and 35 more
- TGFB1 (transforming growth factor beta 1): ExTRI2; PMID 36586182
- TPO (thyroid peroxidase): ExTRI2, SIGNOR, GEREDB, DoRothEA_A (33 up, 2 down); PMID 27347897, 1508216, 9512459, 30888984, 11923479, 7635972, 8631011, 10924503 and 27 more
- TSHR (thyroid stimulating hormone receptor): ExTRI2, TRRUST, DoRothEA_A (8 up, 6 down); PMID 17614769, 9242683, 32941925, 10401674, 10401666, 9653173, 25954249, 23360087 and 2 more
- TTF1 (transcription termination factor 1): ExTRI2 (4 up, 0 down); PMID 16029487, 15872358, 10401674, 10807057, 22498723
- VEGFA (vascular endothelial growth factor A): ExTRI2, GEREDB; PMID 19834063
- WT1 (WT1 transcription factor): ExTRI2, TRRUST, TFactS, DoRothEA_A (13 up, 0 down); PMID 15961562, 8861958, 9388203, 9336463, 14531904, 23425942, 18724243, 8414514
- XPR1 (xenotropic and polytropic retrovirus receptor 1): ExTRI2; PMID 35437317

Repressed targets (28):
- ARID1A (AT-rich interaction domain 1A): ExTRI2; PMID 36876944
- ATP4B (ATPase H+/K+ transporting subunit beta): ExTRI2; PMID 37141145
- ATP6AP2 (ATPase H+ transporting accessory protein 2): ExTRI2 (0 up, 2 down); PMID 25995108, 27053687
- DGCR8 (DGCR8 microprocessor complex subunit): ExTRI2; PMID 27090781
- DIO1 (iodothyronine deiodinase 1): ExTRI2 (1 up, 1 down); PMID 11145743, 35289766
- DKK1 (dickkopf Wnt signaling pathway inhibitor 1): ExTRI2; PMID 21354128
- DUOX2 (dual oxidase 2): ExTRI2, GEREDB (0 up, 2 down); PMID 16613988, 25960956
- EPO (erythropoietin): ExTRI2; PMID 23384425
- FOXM1 (forkhead box M1): ExTRI2 (1 up, 4 down); PMID 30021604, 27129161
- GPX4 (glutathione peroxidase 4): ExTRI2; PMID 35289766
- INSR (insulin receptor): ExTRI2; PMID 37175762
- L1CAM (L1 cell adhesion molecule): ExTRI2, HTRI, NTNU Curated (1 up, 3 down); PMID 21097529, 25149066
- NRP2 (neuropilin 2): ExTRI2 (0 up, 2 down); PMID 26030152
- NUPR1 (nuclear protein 1, transcriptional regulator): NTNU Curated; PMID 23868062
- OPN1SW (opsin 1, short wave sensitive): ExTRI2; PMID 19834026
- PIK3C3 (phosphatidylinositol 3-kinase catalytic subunit type 3): ExTRI2; PMID 31650902
- PPARG (peroxisome proliferator activated receptor gamma): ExTRI2, GEREDB (0 up, 3 down); PMID 10958784, 16179407, 21779480, 15238980
- RASSF5 (Ras association domain family member 5): ExTRI2 (1 up, 2 down); PMID 16352687
- SERPINE1 (serpin family E member 1): ExTRI2; PMID 35380877
- SLC12A1 (solute carrier family 12 member 1): ExTRI2 (1 up, 1 down); PMID 21354128, 31474871
- SLC12A3 (solute carrier family 12 member 3): ExTRI2; PMID 31474871
- SLC16A2 (solute carrier family 16 member 2): ExTRI2; PMID 35289766
- SLC9A3 (solute carrier family 9 member A3): ExTRI2 (0 up, 2 down); PMID 31474871, 25925253
- TH (tyrosine hydroxylase): ExTRI2 (0 up, 2 down); PMID 19477936
- TP53 (tumor protein p53): ExTRI2, TRRUST, TFactS, DoRothEA_A (1 up, 4 down); PMID 8521821, 34244607, 29379162
- TP53INP1 (tumor protein p53 inducible nuclear protein 1): ExTRI2; PMID 23868062
- TRIB1 (tribbles pseudokinase 1): ExTRI2; PMID 35289766
- WNT4 (Wnt family member 4): ExTRI2 (2 up, 1 down); PMID 25270402, 33479444, 26912807

Targets with no sign in the literature, given a positive sign by the database's default rules (24):
- UGT1A7 (UDP glucuronosyltransferase family 1 member A7): ExTRI2; PMID 18000301
- CDKN1A (cyclin dependent kinase inhibitor 1A): ExTRI2; PMID 34244607
- GATA3 (GATA binding protein 3): DoRothEA_A
- LCN2 (lipocalin 2): ExTRI2; PMID 27249794
- CCNB1 (cyclin B1): ExTRI2; PMID 31353958, 31881968
- WBP2 (WW domain binding protein 2): TFactS
- AACS (acetoacetyl-CoA synthetase): ExTRI2; PMID 37102688
- IL1A (interleukin 1 alpha): ExTRI2; PMID 9169134
- HMGA2 (high mobility group AT-hook 2): ExTRI2; PMID 34284697
- GREM1 (gremlin 1, DAN family BMP antagonist): ExTRI2; PMID 37102688
- RHOH (ras homolog family member H): ExTRI2; PMID 32941925
- TERT (telomerase reverse transcriptase): HTRI, DoRothEA_A; PMID 18632625
- GLIS3 (GLIS family zinc finger 3): ExTRI2; PMID 31273314
- HLA-A (major histocompatibility complex, class I, A): GEREDB; PMID 9653173, 10401666
- CASP3 (caspase 3): ExTRI2; PMID 20851479
- MECOM (MDS1 and EVI1 complex locus): ExTRI2; PMID 33903593
- GPC3 (glypican 3): ExTRI2; PMID 27249794
- PAX6 (paired box 6): ExTRI2; PMID 21932072
- DUOX1 (dual oxidase 1): NTNU Curated; PMID 17182173
- SOX9 (SRY-box transcription factor 9): ExTRI2; PMID 35140269
- CP (ceruloplasmin): ExTRI2; PMID 31431624
- AURKB (aurora kinase B): ExTRI2; PMID 31353958, 31881968
- DBX1 (developing brain homeobox 1): ExTRI2; PMID 28819234
- F2R (coagulation factor II thrombin receptor): HTRI; PMID 18632625
